mycinamicin III 3''-O-methyltransferase
EC 2.1.1.237
Class: Transferases > Transferring one-carbon groups > Methyltransferases
Systematic name: S-adenosyl-L-methionine:mycinamicin III 3''-O-methyltransferase
Also called: MycF

[Reaction]
S-adenosyl-L-methionine + mycinamicin III = S-adenosyl-L-homocysteine + mycinamicin IV

[Reactions in KEGG]
Mycinamicin III + S-Adenosyl-L-methionine <=> Mycinamicin IV + S-Adenosyl-L-homocysteine (R09823)

[Substrates]
S-adenosyl-L-methionine; mycinamicin III

[Products]
S-adenosyl-L-homocysteine; mycinamicin IV

[Pathways]
Biosynthesis of 12-, 14- and 16-membered macrolides (map00522)
Metabolic pathways (map01100)
Biosynthesis of secondary metabolites (map01110)

[Comment]
The enzyme is involved in the biosynthesis of mycinamicin macrolide antibiotics.

[Orthologs]
mycinamicin III 3''-O-methyltransferase (mycF, K21539)

[History]
EC 2.1.1.237 created 2011

[References]
Li S et al. Functional analysis of MycE and MycF, two O-methyltransferases involved in the biosynthesis of mycinamicin macrolide antibiotics. Chembiochem 10:1297-301 (2009) PMID:19415708
